Curated chemical-gene interactions, Comparative Toxicogenomics Database
Organism: Homo sapiens

Interactions in context:
- [Doxorubicin co-treated with the compound] results in increased activity of CASP3 protein (PMID 18358092)
- the compound inhibits the reaction [[Tetradecanoylphorbol Acetate co-treated with Calcimycin] results in increased expression of IL6 mRNA] (PMID 30496664)

Effects on cell and tissue processes:
- the compound inhibits the reaction [[Tetradecanoylphorbol Acetate co-treated with Calcimycin] results in increased histamine secretion by mast cell], in Mast Cells, Cell Line (PMID 30496664)

Compound: levistolide A (MeSH C523615)
